Data on one enzyme class from the literature (BRENDA) (part 3 of 3)
Reaction: ATP + acetate + CoA = ADP + phosphate + acetyl-CoA
Natural substrates and products in Haloarcula marismortui: ADP + phosphate + acetyl-CoA <=> ATP + acetate + CoA [Bräsen 2004a]; ADP + phosphate + acetyl-CoA -> ATP + acetate + CoA (downregulation of the enzyme is observed during periods of acetate consumption) [Bräsen 2004b]
Substrates and products in Haloarcula marismortui: ATP + acetate + CoA <=> ADP + phosphate + acetyl-CoA [Bräsen 2004a]; ATP + butyrate + CoA -> ADP + phosphate + butyryl-CoA (at 98% of the activity with acetate) [Bräsen 2004a]; ATP + isobutyrate + CoA -> ADP + phosphate + isobutyryl-CoA (at 38% of the activity with acetate) [Bräsen 2004a]; ATP + isovalerate + CoA -> ADP + phosphate + isovaleryl-CoA (at 25% of the activity with acetate) [Bräsen 2004a]; ATP + propionate + CoA -> ADP + phosphate + propionyl-CoA (at 108% of the activity with acetate) [Bräsen 2004a]; GTP + acetate + CoA -> GDP + phosphate + acetyl-CoA (11% of the activity with ATP) [Bräsen 2004a]
Metals and ions in Haloarcula marismortui: Mg2+ (optimal MgCl2 concentration: 30 mM in absence of KCl, 20 mM in presence of 3 M KCl) [Bräsen 2004a]
Inhibitors (-) in Haloarcula marismortui: Isobutyrate (10 mM, complete inhibition) [Bräsen 2004a]; NaCl (2-3 M, 40% loss of activity) [Bräsen 2004a]
KM in Haloarcula marismortui: 0.046 mM for ADP (pH 7.5, 37°C) [Bräsen 2004a]; 0.08 mM for CoA (pH 7.5, 37°C) [Bräsen 2004a]; 0.3 mM for ATP (pH 7.5, 37°C) [Bräsen 2004a]; 0.45 mM for acetyl-CoA (pH 7.5, 37°C) [Bräsen 2004a]; 1.1 mM for acetate (pH 7.5, 37°C) [Bräsen 2004a]; 2 mM for phosphate (pH 7.5, 37°C) [Bräsen 2004a]
Subunits in Haloarcula marismortui: dimer (2 * 87000, SDS-PAGE) [Bräsen 2004a]
Molecular weight in Haloarcula marismortui: 87000 Da (2 * 87000, SDS-PAGE) [Bräsen 2004a]; 166000 Da (gel filtration) [Bräsen 2004a]
pH optimum in Haloarcula marismortui: 7.5 [Bräsen 2004a]
pH range in Haloarcula marismortui: 6.5-8.5 (pH 6.5: about 60% of maximal activity, pH 8.5: about 60% of maximal activity) [Bräsen 2004a]
Temperature optimum in Haloarcula marismortui: 43 °C [Bräsen 2004a]
Temperature range in Haloarcula marismortui: 30-50 °C (30°C: about 50% of maximal activity, 50°C: about 80% of maximal activity) [Bräsen 2004a]
Stability in Haloarcula marismortui: requires high salt concentrations for long-term stability [Bräsen 2004a]
Cloning in Haloarcula marismortui: expression in Escherichia coli [Bräsen 2004a]
Natural substrates and products in Phycomyces blakesleeanus: ACS1, encoded by the gene facA, is induced by acetate and repressed by glucose at the transcriptional level [De Cima 2005]; ACS2 may be a stress protein, expressed under carbon source starvation [De Cima 2005]
Substrates and products in Phycomyces blakesleeanus: ATP + acetate + CoA -> ADP + phosphate + acetyl-CoA [De Cima 2005]; ATP + propionate + CoA -> ADP + phosphate + propionyl-CoA [De Cima 2005]
Metals and ions in Phycomyces blakesleeanus: Ca2+ (activates, 45% of the efficiency of Mg2+ and Mn2+) [De Cima 2005]; Co2+ (activates, 90% of the efficiency of Mg2+ and Mn2+) [De Cima 2005]; Mg2+ (activates) [De Cima 2005]; Mn2+ (activates) [De Cima 2005]
KM in Phycomyces blakesleeanus: 0.6 mM for acetate (30°C, isoenzyme ACS1) [De Cima 2005]; 1.02 mM for acetate (pH 8.0, 37°C, isoenzyme ACS2) [De Cima 2005]; 5.2 mM for propionate (pH 8.0, 37°C, isoenzyme ACS2) [De Cima 2005]; 8.55 mM for propionate (30°C, isoenzyme ACS1) [De Cima 2005]
Source tissue in Phycomyces blakesleeanus: mycelium [De Cima 2005]
Subunits in Phycomyces blakesleeanus: x * 70000, isoenzyme ACS1, SDS-PAGE [De Cima 2005]; x * 77000, isoenzyme ACS2, SDS-PAGE [De Cima 2005]
Molecular weight in Phycomyces blakesleeanus: 70000 Da (x * 70000, isoenzyme ACS1, SDS-PAGE) [De Cima 2005]; 77000 Da (x * 77000, isoenzyme ACS2, SDS-PAGE) [De Cima 2005]
pH optimum in Phycomyces blakesleeanus: 7.5-8 [De Cima 2005]
Temperature optimum in Phycomyces blakesleeanus: 25-30 °C (isoenzyme ACS1) [De Cima 2005]; 50 °C (isoenzyme ACS2) [De Cima 2005]
Temperature range in Phycomyces blakesleeanus: 20-40 °C (20°C: about 75% of maximal activity, 40°C: about 45% of maximal activity, isoenzyme ACS1) [De Cima 2005]; 25-55 °C (25°C: about 45% of maximal activity, 55°C: about 40% of maximal activity, isoenzyme ACS2) [De Cima 2005]
Purification in Phycomyces blakesleeanus: partial, isoenzyme ACS1 [De Cima 2005]; partial, isoenzyme ACS2 [De Cima 2005]
Natural substrates and products in Halococcus saccharolyticus: ADP + phosphate + acetyl-CoA <=> ATP + acetate + CoA [Brasen 2001]
Cofactors in Halococcus saccharolyticus: NADH (oxidation to NAD+ by assay system lactate dehydrogenase and pyruvate kinase) [Brasen 2001]
Metals and ions in Halococcus saccharolyticus: Mg2+ (required, 30 mM for maximal catalytic activity) [Brasen 2001]
KM in Halococcus saccharolyticus: 0.41 mM for CoA (pH 9.0, at 37ºC, oxic conditions) [Brasen 2001]; 1 mM for ATP (pH 9.0, at 37ºC, oxic conditions) [Brasen 2001]; 5.3 mM for acetate (pH 9.0, at 37ºC, oxic conditions) [Brasen 2001]
Specific activity in Halococcus saccharolyticus: 0.03 µmol/min/mg (pH 9.0, at 37ºC, oxic conditions, during stationary phase on glucose) [Brasen 2001]; 0.04 µmol/min/mg (pH 9.0, at 37ºC, oxic conditions, during exponential growth phase on glucose) [Brasen 2001]; 0.45 µmol/min/mg (pH 9.0, at 37ºC, oxic conditions, purified enzyme) [Brasen 2001]
Localisation in Halococcus saccharolyticus: soluble [Brasen 2001]
Molecular weight in Halococcus saccharolyticus: 140000-150000 Da (gel filtration) [Brasen 2001]
pH optimum in Halococcus saccharolyticus: 8 [Brasen 2001]
Temperature optimum in Halococcus saccharolyticus: 43 °C [Brasen 2001]
Stability in Halococcus saccharolyticus: stability for more than 48 requires high salt concentrations, i.e., 1-2 M of KCl or NaCl [Brasen 2001]
Purification in Halococcus saccharolyticus: gel filtration on a Superdex TM200 column [Brasen 2001]
Natural substrates and products in Pyrobaculum aerophilum: ADP + phosphate + acetyl-CoA <=> ATP + acetate + CoA [Bräsen 2004a]
Substrates and products in Pyrobaculum aerophilum: ADP + phosphate + isobutyryl-CoA <=> ATP + isobutyrate + CoA [Bräsen 2004a]; ADP + phosphate + phenylacetyl-CoA <=> ATP + phenylacetate + CoA [Bräsen 2004a]
KM in Pyrobaculum aerophilum: 0.04 mM for isobutyryl-CoA (pH 6.5, 85°C) [Bräsen 2004a]; 0.11 mM for phenylacetyl-CoA (pH 6.5, 85°C) [Bräsen 2004a]; 0.12 mM for acetyl-CoA (pH 6.5, 85°C) [Bräsen 2004a]
pH optimum in Pyrobaculum aerophilum: 6.5 [Bräsen 2004a]
pH range in Pyrobaculum aerophilum: 5.5-7.5 (pH 5.5: about 40% of maximal activity, pH 7.5: about 20% of maximal activity) [Bräsen 2004a]
Temperature optimum in Pyrobaculum aerophilum: 93 °C (above) [Bräsen 2004a]
Thermal stability in Pyrobaculum aerophilum: 80 °C (120 min, no significant loss of activity) [Bräsen 2004a]; 90 °C (half-life: 105 min) [Bräsen 2004a]; 100 °C (half-life: 13 min. Completely stable for 120 min in presence of 1 M (NH4)2SO4) [Bräsen 2004a]
Cloning in Pyrobaculum aerophilum: expression in Escherichia coli [Bräsen 2004a]
Natural substrates and products in Archaeoglobus fulgidus: ADP + phosphate + acetyl-CoA -> ATP + acetate + CoA (Archaeoglobus fulgidus strain 7324 converts starch to acetate via a modified Embden-Meyerhof pathway and acetyl-CoA synthetase (ADP-forming)) [Labes 2001]
Substrates and products in Archaeoglobus fulgidus: ADP + phosphate + acetyl-CoA -> ATP + acetate + CoA [Labes 2001]
KM in Archaeoglobus fulgidus: 0.015 mM for ADP (50°C, pH not specified in the publication) [Labes 2001]; 0.023 mM for acetyl-CoA (50°C, pH not specified in the publication) [Labes 2001]; 0.3 mM for phosphate (50°C, pH not specified in the publication) [Labes 2001]
Specific activity in Archaeoglobus fulgidus: 0.03 µmol/min/mg (50°C, pH not specified in the publication, enzyme from starch-grown cells) [Labes 2001]; 0.3 µmol/min/mg (50°C, pH not specified in the publication, enzyme from lactate-grown cells) [Labes 2001]
Function in Archaeoglobus fulgidus: physiological function (Archaeoglobus fulgidus strain 7324 converts starch to acetate via a modified Embden-Meyerhof pathway and acetyl-CoA synthetase (ADP-forming)) [Labes 2001]
Source tissue in Archaeoglobus fulgidus: culture condition:D-lactate-grown cell (specific activity is 10fold higher in starch-grown cells than in lactate-grown cells) [Labes 2001]; culture condition:starch-grown cell (specific activity is 10fold higher in starch-grown cells than in lactate-grown cells) [Labes 2001]
Temperature optimum in Archaeoglobus fulgidus: 50 °C (assay at) [Labes 2001]
Natural substrates and products in Halorubrum saccharovorum: ADP + phosphate + acetyl-CoA => ATP + acetate + CoA [Brasen 2001]
Substrates and products in Halorubrum saccharovorum: ADP + phosphate + acetyl-CoA <=> ATP + acetate + CoA [Brasen 2001]
Specific activity in Halorubrum saccharovorum: 0.1 µmol/min/mg (pH 9.0, at 37ºC, oxic conditions, during exponential growth phase on glucose) [Brasen 2001]
Localisation in Halorubrum saccharovorum: soluble [Brasen 2001]
Source tissue in Halorubrum saccharovorum: cell culture [Brasen 2001]
Molecular weight in Halorubrum saccharovorum: 140000-150000 Da (gel filtration) [Brasen 2001]
Purification in Halorubrum saccharovorum: gel filtration on a Superdex TM200 column [Brasen 2001]
Natural substrates and products in unidentified archaeon: ADP + phosphate + acetyl-CoA -> ATP + acetate + CoA [Yang 2020]
Cofactors in unidentified archaeon: ADP [Yang 2020]
KM in unidentified archaeon: 0.03128 mM for acetyl-CoA (at pH 8.0, temperature not specified in the publication) [Yang 2020]
Cloning in unidentified archaeon: expressed in Escherichia coli BL21(DE3) cells [Yang 2020]
Purification in unidentified archaeon: Ni-NTA column chromatography [Yang 2020]
Natural substrates and products in Salmonella enterica: ATP + acetate + CoA -> ADP + phosphate + acetyl-CoA [Chan 2011]
Cofactors in Salmonella enterica: ATP [Chan 2011]
Function in Salmonella enterica: physiological function (growth arrest is caused by elevated Acs, EC 6.2.1.1, activity, while overproduction of ADP-forming Ac-CoA synthesizing systems do not affect the growth behaviour of acetylation-deficient or acetylation-proficient strains) [Chan 2011]
Variants in Salmonella enterica: G266S (the Acs mutant does not cause growth arrest in contrast to the wild-type enzyme) [Chan 2011]
Natural substrates and products in Chloroflexus aurantiacus J-10-fl: ADP + phosphate + acetyl-CoA <=> ATP + acetate + CoA [Schmidt 2013]; ATP + acetate + CoA <=> ADP + phosphate + acetyl-CoA [Schmidt 2013]
Substrates and products in Chloroflexus aurantiacus J-10-fl: ATP + isobutyrate + CoA -> ADP + phosphate + isobutyryl-CoA (46% activity compared to acetate) [Schmidt 2013]; ATP + propionate + CoA -> ADP + phosphate + propionyl-CoA (100% activity compared to acetate) [Schmidt 2013]; 4-hydroxyphenylacetate, indol-3-acetate and succinate are not utilized as substrates [Schmidt 2013]
Natural substrates and products in Haloferax volcanii H26: ADP + phosphate + acetyl-CoA <=> ATP + acetate + CoA [Kuprat 2021]; ATP + acetate + CoA <=> ADP + phosphate + acetyl-CoA [Kuprat 2021]
Substrates and products in Haloferax volcanii H26: ADP + phosphate + isobutyryl-CoA -> ATP + isobutyrate + CoA (48% activity compared to acetyl-CoA) [Kuprat 2021]; ADP + phosphate + phenylacetyl-CoA -> ATP + phenylacetate + CoA (58% activity compared to acetyl-CoA) [Kuprat 2021]; ATP + acetate + CoA <=> ADP + phosphate + acetyl-CoA (100% activity) [Kuprat 2021]
Natural substrates and products in Methanosarcina acetivorans: ATP + acetate + CoA -> ADP + phosphate + acetyl-CoA [Barnhart 2015]
Cofactors in Methanosarcina acetivorans: ATP [Barnhart 2015]
Natural substrates and products in Giardia intestinalis WB / CC 30957: ADP + phosphate + acetyl-CoA -> ATP + acetate + CoA (enzyme catalyzes acetate formation and ATP generation during fermentation of pyruvate to acetate) [Sanchez 1999]
Substrates and products in Giardia intestinalis WB / CC 30957: ADP + phosphate + acetyl-CoA -> ATP + acetate + CoA [Sanchez 1999]; ADP + phosphate + butanoyl-CoA -> ATP + butanoate + CoA (less efficiently than acetyl-CoA) [Sanchez 1999]
Substrates and products in Pyrobaculum islandicum: ATP + acetate + CoA <=> ADP + phosphate + acetyl-CoA [Hu 2006]
Natural substrates and products in Pseudomonas aeruginosa: ATP + acetate + CoA -> ADP + phosphate + acetyl-CoA (the enzyme is required for growth on ethanol. ACS activity is induced upon growth on ethanol, 2,3-butanediol, malonate and acetate) [Kretzschmar 2001]
Substrates and products in Archaeoglobus fulgidus 7324: ADP + phosphate + acetyl-CoA -> ATP + acetate + CoA [Labes 2001]

Enzyme: EC 6.2.1.13: acetate-CoA ligase (ADP-forming).
Protein in Haloarcula marismortui: studied in [Bräsen 2004a, Bräsen 2004b]
Names used in Haloarcula marismortui: ACD [Bräsen 2004b]; ADP-forming acetyl-CoA synthetase [Bräsen 2004b]
Protein in Phycomyces blakesleeanus: enzyme form ACS1; enzyme form ACS2 [De Cima 2005]
Names used in Phycomyces blakesleeanus: ACS1 [De Cima 2005]; ACS2 [De Cima 2005]
Protein in Halococcus saccharolyticus: strain DSM 5350 [Brasen 2001]
Names used in Halococcus saccharolyticus: ADP-ACS [Brasen 2001]; ADP-forming acetyl-CoA synthetase [Brasen 2001]
Protein in Pyrobaculum aerophilum: studied in [Bräsen 2004a]
Protein in Archaeoglobus fulgidus: studied in [Labes 2001]
Names used in Archaeoglobus fulgidus: ADP-ACS [Labes 2001]; ADP-forming acetyl-CoA synthetase [Labes 2001]
Protein in Halorubrum saccharovorum: strain DSM 1137 [Brasen 2001]
Names used in Halorubrum saccharovorum: ADP-ACS [Brasen 2001]; ADP-forming acetyl-CoA synthetase [Brasen 2001]
Protein in unidentified archaeon: anaerobic methanotrophic archaea-2a (ANME-2a), the inoculum was originally from Captain Aryutinov Mud Volcano (35°39.700'N; 07°20.012'W) at a water depth of 1200 m and had been incubated in a continuous high-pressure bioreactor for years before ANME-2a enrichment was obtained [Yang 2020]
Names used in unidentified archaeon: ACD [Yang 2020]; ADP-forming acetate-CoA ligase [Yang 2020]
Protein in Salmonella enterica: gene acs [Chan 2011]
Names used in Salmonella enterica: acetyl-coenzyme A synthetase [Chan 2011]; ACS [Chan 2011]
Protein in Chloroflexus aurantiacus J-10-fl: studied in [Schmidt 2013]
Protein in Haloferax volcanii H26: studied in [Kuprat 2021]
Protein in Methanosarcina acetivorans: studied in [Barnhart 2015]
Names used in Methanosarcina acetivorans: ADP acetyl-coenzyme A synthetase [Barnhart 2015]; ADP-ACS [Barnhart 2015]
Protein in Giardia intestinalis WB / CC 30957: Q9Y1N2 (clone 6) [Sanchez 1999]
Protein in Pyrobaculum islandicum: strain DSM 4184 [Hu 2006]
Names used in Pyrobaculum islandicum: acetate:coenzyme A ligase (ADP-forming) [Hu 2006]
Protein in Pseudomonas aeruginosa: studied in [Kretzschmar 2001]
Protein in Archaeoglobus fulgidus 7324: studied in [Labes 2001]

References:
[Brasen 2001] Brasen, C.; Schonheit, P. Mechanisms of acetate formation and acetate activation in halophilic archaea (2001), Arch. Microbiol., 175, 360-368.
[Sanchez 1999] Sanchez, L.B.; Morrison, H.G.; Sogin, M.L.; Muller, M. Cloning and sequencing of an acetyl-CoA synthetase (ADP-forming) gene from the amitochondriate protist, Giardia lamblia (1999), Gene, 233, 225-231.
[Bräsen 2004a] Bräsen, C.; Schönheit, P. Unusual ADP-forming acetyl-coenzyme A synthetases from the mesophilic halophilic euryarchaeon Haloarcula marismortui and from the hyperthermophilic crenarchaeon Pyrobaculum aerophilum (2004), Arch. Microbiol., 182, 277-287.
[Bräsen 2004b] Bräsen, C.; Schönheit, P. Regulation of acetate and acetyl-CoA converting enzymes during growth on acetate and/or glucose in the halophilic archaeon Haloarcula marismortui (2004), FEMS Microbiol. Lett., 241, 21-26.
[Kretzschmar 2001] Kretzschmar, U.; Schobert, M.; Gorisch, H. The Pseudomonas aeruginosa acsA gene, encoding an acetyl-CoA synthetase, is essential for growth on ethanol (2001), Microbiology, 147, 2671-2677.
[De Cima 2005] De Cima, S.; Rua, J.; Perdiguero, E.; del Valle, P.; Busto, F.; Baroja-Mazo, A.; de Arriaga, D. An acetyl-CoA synthetase not encoded by the facA gene is expressed under carbon starvation in Phycomyces blakesleeanus (2005), Res. Microbiol., 156, 663-669.
[Hu 2006] Hu, Y.; Holden, J.F. Citric acid cycle in the hyperthermophilic archaeon Pyrobaculum islandicum grown autotrophically, heterotrophically, and mixotrophically with acetate (2006), J. Bacteriol., 188, 4350-4355.
[Chan 2011] Chan, C.; Garrity, J.; Crosby, H.; Escalante-Semerena, J. In Salmonella enterica, the sirtuin-dependent protein acylation/deacylation system (SDPADS) maintains energy homeostasis during growth on low concentrations of acetate (2011), Mol. Microbiol., 80, 168-183.
[Labes 2001] Labes, A.; Schoenheit, P. Sugar utilization in the hyperthermophilic, sulfate-reducing archaeon Archaeoglobus fulgidus strain 7324: starch degradation to acetate and CO2 via a modified Embden-Meyerhof pathway and acetyl-CoA synthetase (ADP-forming) (2001), Arch. Microbiol., 176, 329-338.
[Schmidt 2013] Schmidt, M.; Schoenheit, P. Acetate formation in the photoheterotrophic bacterium Chloroflexus aurantiacus involves an archaeal type ADP-forming acetyl-CoA synthetase isoenzyme I (2013), FEMS Microbiol. Lett., 349, 171-179.
[Barnhart 2015] Barnhart, E.P.; McClure, M.A.; Johnson, K.; Cleveland, S.; Hunt, K.A.; Fields, M.W. Potential role of acetyl-CoA synthetase (acs) and malate dehydrogenase (mae) in the evolution of the acetate switch in Bacteria and Archaea (2015), Sci. Rep., 5, 12498 .
[Kuprat 2021] Kuprat, T.; Ortjohann, M.; Johnsen, U.; Schoenheit, P. Glucose Metabolism and acetate switch in archaea the enzymes in Haloferax volcanii (2021), J. Bacteriol., 203, e00690-20.
[Yang 2020] Yang, S.; Lv, Y.; Liu, X.; Wang, Y.; Fan, Q.; Yang, Z.; Boon, N.; Wang, F.; Xiao, X.; Zhang, Y. Genomic and enzymatic evidence of acetogenesis by anaerobic methanotrophic archaea (2020), Nat. Commun., 11, 3941.